Sulfolipid Biosynthesis in an organism that the file does not name
Subsystem of OptFlux repository model iLB1027, a genome-scale metabolic model of an organism that the file does not name. It holds 3 reactions and 2 genes.
The model file names no subsystems; reactions are grouped by the subsystem or pathway that their identifiers have in BiGG, VMH, KEGG or MetaCyc, so a group may be only a fragment of its pathway.

reaction | equation | compartment | EC | gene rule | PMID
SQDGD12DS_HDDE_PALM_sn1_h: Delta-12 desaturase (16:2(9Z,12Z)/16:0)(SQDG sn-1) | Sulfoquinovosyl diacylglycerol(16:1(9Z)/16:0) + 2 H+ + 2 Ferredoxin (reduced) [2Fe-2S] + Oxygen → 2 H2O + 2 Ferredoxin (oxidized) [2Fe-2S] + Sulfoquinovosyl diacylglycerol(16:2(9Z,12Z)/16:0) | chloroplast | - | G_300552 | -
SQDGS_PALM_PALM_h: Sulfoquinovosyldiacylglycerol synthase(16:0/16:0) | 1,2-Diacyl-sn-glycerol(16:0/16:0) + UDP-6-sulfoquinovose → H+ + UDP + Sulfoquinovosyl diacylglycerol(16:0/16:0) | chloroplast | - | G_305354 | -
ASQ_EPA_PALM_2OEPA_h: Sulfoquinovosyl diacylglycerol-2-O-acyl transferase (20:5(5Z,8Z,11Z,14Z,17Z)/16:0)(SQDG-2-O-20:5(5Z,8Z,11Z,14Z,17Z)) | 1-5,8,11,14,17-Icosapentaenoyl-sn-glycerol-3-phosphate + Sulfoquinovosyl diacylglycerol(20:5(5Z,8Z,11Z,14Z,17Z)/16:0) → Glycerol 3-phosphate + 2-O-acyl-sulfoquinovosyl diacylglycerol(20:5(5Z,8Z,11Z,14Z,17Z)/16:0/2-O-20:5(5Z,8Z,11Z,14Z,17Z)) | chloroplast | - | - | -

Genes: G_300552, G_305354